Heme O biosynthesis in Thermus thermophilus (strain ATCC BAA-163 / DSM 7039 / HB27)

Class: Porphyrin-containing compound metabolism

Sub-pathway: heme O from protoheme
Step 1 of 1: Protoheme IX farnesyltransferase, gene ctaB (TT_C1673), UniProt Q72H22, EC 2.5.1.141
  heme b + (2E,6E)-farnesyl diphosphate + H2O = Fe(II)-heme o + diphosphate [RHEA:28070]
  Location: Cell inner membrane; Multi-pass membrane protein
